A mathematical model (cellular organisms)

Compartments: Cytoplasm (size 1); ER (size 0.185); PM (size 1)

Species
- Ca_Cyt [Cytoplasm]: initial 0; CHEBI:29108; KEGG C00076
- IP3_Cyt [Cytoplasm]: initial 0; CHEBI:16595; KEGG C01245
- Ca_ER [ER]: initial 0; CHEBI:29108; KEGG C00076
- S2 [ER]: initial 0.54; UniProt Q13586 STIM1
- S2a [ER]: initial 0.06; UniProt Q13586 STIM1
- S4 [ER]: initial 0; UniProt Q13586 STIM1
- Oc [PM]: initial 0
- O_o [PM]: initial 0
- Orai1 [PM]: initial 0.001; UniProt Q96D31 ORAI1

Reactions
1. ER_Channel: Ca_ER [ER] => Ca_Cyt [Cytoplasm]
   modifier: IP3_Cyt [Cytoplasm]
   rate = Cytoplasm * (L + P_IP3R * IP3_Cyt^3 * Ca_Cyt^3 * h^3 / ((IP3_Cyt + Ki)^3 * (Ca_Cyt + Ka)^3)) * (Ca_ER - Ca_Cyt)
   GO:0048763
2. SERCA: Ca_Cyt [Cytoplasm] => Ca_ER [ER]
   rate = Cytoplasm * V_SERCA * Ca_Cyt^p / (K_SERCA^p + Ca_Cyt^p)
   GO:0005388
3. PM_Channel: (nothing) => Ca_Cyt [Cytoplasm]
   modifier: O_o [PM] (raises the rate)
   rate = Cytoplasm * (k_soc * O_o + V_PMleak) * (Ca_ec - Ca_Cyt)
   GO:0051928
4. PMCA: Ca_Cyt [Cytoplasm] => (nothing)
   rate = Cytoplasm * V_PMCA * Ca_Cyt^q / (K_PMCA^q + Ca_Cyt^q)
   GO:0005388
5. PLC: (nothing) => IP3_Cyt [Cytoplasm]
   modifier: Ca_Cyt [Cytoplasm] (raises the rate)
   rate = Cytoplasm * V_PLC * Ca_Cyt^2 / (K_PLC^2 + Ca_Cyt^2)
   GO:0050429
6. deg: IP3_Cyt [Cytoplasm] => (nothing)
   modifier: Ca_Cyt [Cytoplasm] (raises the rate)
   rate = Cytoplasm * kdeg * Ca_Cyt^2 / (K_deg^2 + Ca_Cyt^2) * IP3_Cyt
7. act_apoSTIM1_syn: (nothing) => S2a [ER]
   modifier: S2 [ER] (raises the rate)
   rate = ER * k_a * S2
   GO:0032237
8. act_apoSTIM1_deg: S2a [ER] => (nothing)
   rate = ER * k_i * S2a
9. apoSTIM1_oligo_syn: (nothing) => S4 [ER]
   modifier: S2 [ER] (raises the rate)
   rate = ER * Vs4 * S2^2 / (S2^2 + K2^2)
10. apoSTIM1_oligo_deg: S4 [ER] => (nothing)
   rate = ER * kd_oligo * S4
11. close_CRAC_prod: (nothing) => Oc [PM]
   modifier: Orai1 [PM] (raises the rate)
   rate = PM * Vcp * Orai1^n_hill / (Kc^n_hill + Orai1^n_hill)
12. closed_CRAC_channel_deg: Oc [PM] => (nothing)
   rate = PM * kdc * Oc
13. open_CRAC_channel_prod: Oc [PM] => O_o [PM]
   modifier: S2a [ER] (raises the rate)
   rate = PM * kop * S2a^l_hill * Oc / (Ko^l_hill + S2a^l_hill)
14. open_to_closed: O_o [PM] => Oc [PM]
   rate = PM * kod * O_o
15. open_CRAC_channel_deg: O_o [PM] => (nothing)
   rate = PM * kdo * O_o

Rules and equations
- Orai1 = Orai1_t - (r_hill * Oc + r_hill * O_o)
- S2 = K1^2 / (Ca_ER^2 + K1^2) * (St - S2a)
- d(h)/dt = A * (Kd - (Ca_Cyt + Kd) * h)

Parameters
L = 0.00093 s 1; P_IP3R = 66.6 s 1; Ki = 1 uM; k_i = 6 s 1; Ka = 0.4 uM; V_SERCA = 1 uM s 1; p = 2; K_SERCA = 0.15 uM; k_soc = 2.3 uM 1 s 1; V_PMleak = 5e-07 s 1; Ca_ec = 1500 uM; V_PMCA = 1 uM s 1
q = 2; K_PMCA = 0.45 uM; V_PLC = 0.5 uM s 1; K_PLC = 0.12 uM; kdeg = 0.5 s 1; K_deg = 0.1 uM; A = 0.5 uM 1 s 1; Kd = 0.4 uM; K1 = 5 uM; St = 0.6 uM; k_a = 4 s 1; Vs4 = 0.25 uM s 1
K2 = 0.14 uM; kd_oligo = 0.8 s 1; Vcp = 0.00018 uM s 1; n_hill = 3; Kc = 2e-05 uM; kdc = 0.5 s 1; kop = 0.5 s 1; l_hill = 1; Ko = 0.2 uM; kod = 1 s 1; kdo = 0.6 s 1; r_hill = 4
h = 0; Orai1_t = 0.001 uM

This is ChenXF2008_CICR (BioModels BIOMD0000000202).

Organism: cellular organisms
Publication: PMID 18538916
Annotated as: GO:0051209, GO:0032237

The model reproduces the plots in Figures 1 and 2. Note that the units of the time scale "A" are not right in the paper, it was corrected by the curator. Model successfully tested on MathSBML.